mib1 (ZFIN:ZDB-GENE-030404-2)
GO-CAM causal activity model. Organism: Danio rerio.

Annotated activities:
- mib1 has identical protein binding; input mib1 [physical interaction: PMID 17196985]
- mib1 acts causally upstream of or within determination of left/right symmetry [mutant phenotype: PMID 17199043]
- mib1 acts causally upstream of or within hindbrain development [mutant phenotype: PMID 19705151]
- mib1 acts causally upstream of or within spinal cord development [mutant phenotype: PMID 23409159]
- mib1 acts causally upstream of or within regulation of Notch signaling pathway [mutant phenotype: PMID 21688347]
- mib1 acts causally upstream of or within rhombomere development [mutant phenotype: PMID 9007241]
- mib1 acts causally upstream of or within spinal cord motor neuron cell fate specification [mutant phenotype: PMID 17442701]
- mib1 acts causally upstream of or within anterior lateral line development [mutant phenotype: PMID 9007241]
- mib1 acts causally upstream of or within glial cell differentiation [mutant phenotype: PMID 15013799]
- mib1 acts causally upstream of or within taste bud formation [mutant phenotype: PMID 21791527]
- mib1 acts causally upstream of or within lateral line nerve development [mutant phenotype: PMID 9007241]
- mib1 acts causally upstream of or within Notch signaling pathway [mutant phenotype: PMID 9806913]
- mib1 acts causally upstream of or within regulation of neuron differentiation [mutant phenotype: PMID 15068793]
- mib1 acts causally upstream of or within epithelial cell development [mutant phenotype: PMID 19705151]
- mib1 acts causally upstream of or within optic cup formation involved in camera-type eye development [mutant phenotype: PMID 9007241]
- mib1 acts causally upstream of or within pronephros development [mutant phenotype: PMID 17287248]
- mib1 acts causally upstream of or within blood vessel morphogenesis [mutant phenotype: PMID 11585794]
- mib1 acts causally upstream of or within hemopoiesis [mutant phenotype: PMID 25490269]
- mib1 acts causally upstream of or within protein ubiquitination [direct assay: PMID 17196985]
- mib1 acts causally upstream of or within positive regulation of protein ubiquitination [physical interaction: PMID 24714733]
- mib1 acts causally upstream of or within central nervous system development [mutant phenotype: PMID 9007234]
- mib1 acts causally upstream of or within notochord development [mutant phenotype: PMID 9007234]
- mib1 acts causally upstream of or within blood vessel development [mutant phenotype: PMID 17251261]
- mib1 acts causally upstream of or within sprouting angiogenesis [genetic interaction: PMID 26825552]
- mib1 acts causally upstream of or within melanocyte differentiation [mutant phenotype: PMID 17331493]
- mib1 acts causally upstream of or within ventral spinal cord interneuron differentiation [mutant phenotype: PMID 24768892]
- mib1 acts causally upstream of or within neuron development [mutant phenotype: PMID 9007241]
- mib1 acts causally upstream of or within hematopoietic stem cell differentiation [mutant phenotype: PMID 19332767]
- mib1 acts causally upstream of or within regulation of receptor internalization [direct assay: PMID 17196985]
- mib1 acts causally upstream of or within somitogenesis [mutant phenotype: PMID 17331493]
- mib1 acts causally upstream of or within ubiquitin-dependent endocytosis [physical interaction: PMID 26020642]
- mib1 acts causally upstream of or within neuron fate specification [mutant phenotype: PMID 9007241]
- mib1 acts causally upstream of or within positive regulation of cell population proliferation [genetic interaction: PMID 15944187]
- mib1 acts causally upstream of or within posterior lateral line development [mutant phenotype: PMID 9007241]
- mib1 acts causally upstream of or within developmental pigmentation [mutant phenotype: PMID 9007256]
- mib1 acts causally upstream of or within generation of neurons [mutant phenotype: PMID 9007241]
- mib1 acts causally upstream of or within floor plate formation [mutant phenotype: PMID 17045256]
- mib1 acts causally upstream of or within pronephric duct development [mutant phenotype: PMID 9007241]
- mib1 acts causally upstream of or within pigment cell differentiation [mutant phenotype: PMID 9007256]
- mib1 acts causally upstream of or within notochord cell development [mutant phenotype: PMID 9007234]
- mib1 acts causally upstream of or within regulation of receptor-mediated endocytosis [mutant phenotype: PMID 19056830]
- mib1 acts causally upstream of or within habenula development [mutant phenotype: PMID 17199043]
- mib1 acts causally upstream of or within definitive hemopoiesis [mutant phenotype: PMID 25714926]
- mib1 acts causally upstream of or within vasculogenesis [mutant phenotype: PMID 18377889]
- mib1 acts causally upstream of or within neuron differentiation [mutant phenotype: PMID 15013799]
- mib1 acts causally upstream of or within neural retina development [mutant phenotype: PMID 25106852]
- mib1 acts causally upstream of or within trigeminal ganglion development [mutant phenotype: PMID 9007241]
- mib1 acts causally upstream of or within endothelial cell development [mutant phenotype: PMID 17251261]
- mib1 acts causally upstream of or within rhombomere boundary formation [mutant phenotype: PMID 19705151]
- mib1 acts causally upstream of or within neurogenesis [mutant phenotype: PMID 9007238]
- mib1 acts causally upstream of or within spinal cord association neuron specification [mutant phenotype: PMID 17442701]
- mib1 acts causally upstream of or within positive regulation of Notch signaling pathway [mutant phenotype: PMID 15013799]
- mib1 acts causally upstream of or within neuron fate commitment [mutant phenotype: PMID 9806913]
- mib1 acts causally upstream of or within brain development [mutant phenotype: PMID 21688347]
- mib1 acts causally upstream of or within diencephalon development [mutant phenotype: PMID 21148001]
- mib1 acts causally upstream of or within regulation of glial cell differentiation [mutant phenotype: PMID 15680358]
- mib1 acts causally upstream of or within ventral spinal cord interneuron specification [mutant phenotype: PMID 17045256]
- mib1 acts causally upstream of or within hair cell differentiation [mutant phenotype: PMID 9806913]
- mib1 acts causally upstream of or within embryonic pattern specification [mutant phenotype: PMID 15366005]
- mib1 acts causally upstream of or within embryonic camera-type eye development [mutant phenotype: PMID 15680358]
- mib1 acts causally upstream of or within formation of anatomical boundary [mutant phenotype: PMID 9007241]
- mib1 acts causally upstream of or within protein autoubiquitination [direct assay: PMID 17196985]
- mib1 acts causally upstream of or within otic vesicle development [mutant phenotype: PMID 9806913]
- mib1 acts causally upstream of or within inner ear receptor cell differentiation [mutant phenotype: PMID 10572043]
- mib1 acts causally upstream of or within heart development [mutant phenotype: PMID 23314057]
- mib1 acts causally upstream of or within hematopoietic progenitor cell differentiation [genetic interaction: PMID 25714926]
- mib1 acts causally upstream of or within digestive tract morphogenesis [mutant phenotype: PMID 15689380]
- mib1 has protein binding; input usp1 [physical interaction: PMID 24714733]
- mib1 has protein binding [physical interaction: PMID 17196985]
- mib1 has protein binding; input zranb1b [physical interaction: PMID 24714733]
- mib1 has protein binding; input dld [physical interaction: PMID 15013799]
- mib1 has protein binding; input usp9 [physical interaction: PMID 24714733]
- mib1 has protein binding; input hif1an [physical interaction: PMID 24714733]
- mib1 has protein binding; input dla [physical interaction: PMID 15013799]
- mib1 has protein binding; input mib2 [physical interaction: PMID 17196985]
- mib1 has ubiquitin-protein transferase activity [direct assay: PMID 15013799]
Other statements:
- mib1 (contributes to ubiquitin-protein transferase activity) [direct assay: PMID 17196985]
- mib1 (located in cytoplasm) [direct assay: PMID 17196985]
- mib1 (located in cytoplasmic vesicle) [direct assay: PMID 17331493]
- mib1 (located in endocytic vesicle) [direct assay: PMID 15013799]
- mib1 (located in perinuclear region of cytoplasm) [genetic interaction: PMID 17196985]
- mib1 (part of protein-containing complex) [physical interaction: PMID 21262462]
- mib1 (part of ubiquitin ligase complex) [curator inference: PMID 15013799]